Organism: Ectopseudomonas mendocina (strain ymp) (Pseudomonas mendocina)

Member: Cobyric acid synthase, gene cobQ (Pmen_1755), UniProt A4XT53
  Function: Catalyzes amidations at positions B, D, E, and G on adenosylcobyrinic A,C-diamide. NH(2) groups are provided by glutamine, and one molecule of ATP is hydrogenolyzed for each amidation.
  Evidence for the pathway: by sequence model

Sub-pathway: adenosylcobalamin from cob(II)yrinate a,c-diamide
Step 7 of 7: Adenosylcobinamide-GDP ribazoletransferase, gene cobS (Pmen_1759), UniProt A4XT57, EC 2.7.8.26
  alpha-ribazole + adenosylcob(III)inamide-GDP = adenosylcob(III)alamin + GMP + H(+) [RHEA:16049]
  alpha-ribazole 5'-phosphate + adenosylcob(III)inamide-GDP = adenosylcob(III)alamin 5'-phosphate + GMP + H(+) [RHEA:23560]
  Cofactors: Mg(2+)
  Location: Cell inner membrane; Multi-pass membrane protein
  Function: Joins adenosylcobinamide-GDP and alpha-ribazole to generate adenosylcobalamin (Ado-cobalamin). Also synthesizes adenosylcobalamin 5'-phosphate from adenosylcobinamide-GDP and alpha-ribazole 5'-phosphate.
  Evidence for the pathway: by sequence model

Sub-pathway: precorrin-2 from uroporphyrinogen III
Step 1 of 1: Siroheme synthase, gene cysG (Pmen_2383), UniProt A4XUX3, EC 2.1.1.107, 1.3.1.76, 4.99.1.4
  uroporphyrinogen III + 2 S-adenosyl-L-methionine = precorrin-2 + 2 S-adenosyl-L-homocysteine + H(+) [RHEA:32459]
  precorrin-2 + NAD(+) = sirohydrochlorin + NADH + 2 H(+) [RHEA:15613]
  siroheme + 2 H(+) = sirohydrochlorin + Fe(2+) [RHEA:24360]
  Function: Multifunctional enzyme that catalyzes the SAM-dependent methylations of uroporphyrinogen III at position C-2 and C-7 to form precorrin-2 via precorrin-1. Then it catalyzes the NAD-dependent ring dehydrogenation of precorrin-2 to yield sirohydrochlorin. Finally, it catalyzes the ferrochelation of sirohydrochlorin to yield siroheme.
  Evidence for the pathway: by sequence model

Sub-pathway: sirohydrochlorin from precorrin-2
Step 1 of 1: Siroheme synthase, gene cysG (Pmen_2383), UniProt A4XUX3, EC 2.1.1.107, 1.3.1.76, 4.99.1.4
  uroporphyrinogen III + 2 S-adenosyl-L-methionine = precorrin-2 + 2 S-adenosyl-L-homocysteine + H(+) [RHEA:32459]
  precorrin-2 + NAD(+) = sirohydrochlorin + NADH + 2 H(+) [RHEA:15613]
  siroheme + 2 H(+) = sirohydrochlorin + Fe(2+) [RHEA:24360]
  Evidence for the pathway: by sequence model

Pathway: adenosylcobalamin biosynthesis (cofactor biosynthesis) in Ectopseudomonas mendocina (strain ymp) (Pseudomonas mendocina).
